Left side:
- Co(2+) [cobalt(2+)] (outside): CHEBI:48828; formula Co, charge 2; SMILES [Co+2]
- 2 x hydrogencarbonate (outside): CHEBI:17544; formula CHO3, charge -1; SMILES O=C([O-])O
Right side:
- Co(2+) [cobalt(2+)] (inside): CHEBI:48828; formula Co, charge 2; SMILES [Co+2]
- 2 x hydrogencarbonate (inside): CHEBI:17544; formula CHO3, charge -1; SMILES O=C([O-])O
Reaction SMILES (left to right): [Co+2].O=C([O-])O.O=C([O-])O>>[Co+2].O=C([O-])O.O=C([O-])O
Status: approved, transport across a membrane, chemically balanced.

Enzymes curated in Swiss-Prot (3 proteins, 3 organisms):
- Homo sapiens (Human): SLC39A8, Metal cation symporter ZIP8 (Q9C0K1; by similarity)
- Mus musculus (Mouse): Slc39a8, Metal cation symporter ZIP8 (Q91W10; by similarity)
- Rattus norvegicus (Rat): Slc39a8, Metal cation symporter ZIP8 (Q5FVQ0; curator inference; PMID:22898811)

Literature: PMID:22898811

These participants make up RHEA:73491: Co(2+)(out) + 2 hydrogencarbonate(out) = Co(2+)(in) + 2 hydrogencarbonate(in)
